D-tagatose 6-phosphate degradation in Klebsiella pneumoniae subsp. pneumoniae (strain ATCC 700721 / MGH 78578)

Class: Carbohydrate metabolism

Sub-pathway: D-glyceraldehyde 3-phosphate and glycerone phosphate from D-tagatose 6-phosphate
Step 2 of 2: D-tagatose-1,6-bisphosphate aldolase subunit GatY, gene gatY (KPN78578_35140), UniProt A6TEF4, EC 4.1.2.40
  D-tagatofuranose 1,6-bisphosphate = D-glyceraldehyde 3-phosphate + dihydroxyacetone phosphate [RHEA:22948]
  Cofactors: Zn(2+)
  Function: Catalytic subunit of the tagatose-1,6-bisphosphate aldolase GatYZ, which catalyzes the reversible aldol condensation of dihydroxyacetone phosphate (DHAP or glycerone-phosphate) with glyceraldehyde 3-phosphate (G3P) to produce tagatose 1,6-bisphosphate (TBP). Requires GatZ subunit for full activity and stability. Is involved in the catabolism of galactitol.
  Evidence for the pathway: by sequence model
Step 2 of 2: D-tagatose-1,6-bisphosphate aldolase subunit GatZ, gene gatZ (KPN78578_35180), UniProt A6TEF8
  Function: Component of the tagatose-1,6-bisphosphate aldolase GatYZ that is required for full activity and stability of the Y subunit. Could have a chaperone-like function for the proper and stable folding of GatY. When expressed alone, GatZ does not show any aldolase activity. Is involved in the catabolism of galactitol.
  Evidence for the pathway: by sequence model
